RHEA:15105: kaempferol 4'-O-methyltransferase

Enzyme classification: EC 2.1.1.155, kaempferol 4'-O-methyltransferase
Equation: kaempferol + S-adenosyl-L-methionine = kaempferide + S-adenosyl-L-homocysteine + H(+)
Left side:
- kaempferol [kaempferol oxoanion]: CHEBI:58573; formula C15H9O6, charge -1; SMILES O=c1c([O-])c(-c2ccc(O)cc2)oc2cc(O)cc(O)c12
- S-adenosyl-L-methionine [S-adenosyl-L-methionine zwitterion]: CHEBI:59789; formula C15H23N6O5S, charge 1; SMILES C[S+](CC[C@H]([NH3+])C(=O)[O-])C[C@H]1O[C@@H](n2cnc3c(N)ncnc32)[C@H](O)[C@@H]1O
Right side:
- kaempferide [kaempferide(1−)]: CHEBI:58925; formula C16H11O6, charge -1; SMILES COc1ccc(-c2oc3cc(O)cc(O)c3c(=O)c2[O-])cc1
- S-adenosyl-L-homocysteine [S-adenosyl-L-homocysteine zwitterion]: CHEBI:57856; formula C14H20N6O5S, charge 0; SMILES Nc1ncnc2c1ncn2[C@@H]1O[C@H](CSCC[C@H]([NH3+])C(=O)[O-])[C@@H](O)[C@H]1O
- H(+) [hydron]: CHEBI:15378; formula H, charge 1; SMILES [H+]
Reaction SMILES (left to right): O=C1C([O-])=C(C2=CC=C(O)C=C2)OC2=C1C(O)=CC(O)=C2.C[S+](CC[C@H]([NH3+])C(=O)[O-])C[C@H]1O[C@@H](N2C=NC3=C2N=CN=C3N)[C@H](O)[C@@H]1O>>COC1=CC=C(C2=C([O-])C(=O)C3=C(C=C(O)C=C3O)O2)C=C1.NC1=NC=NC2=C1N=CN2[C@@H]1O[C@H](CSCC[C@H]([NH3+])C(=O)[O-])[C@@H](O)[C@H]1O.[H+]
Status: approved, chemically balanced.
Gene Ontology function: GO:0033803 kaempferol 4'-O-methyltransferase activity
Cross-references: MetaCyc 2.1.1.155-RXN; KEGG R06807
Specific form of: a 4'-hydroxyflavanone + S-adenosyl-L-methionine = a 4'-methoxyflavanone + S-adenosyl-L-homocysteine + H(+) (RHEA:31743)

Enzymes curated in Swiss-Prot (3 proteins, 3 organisms):
- Mentha piperita (Peppermint) (Mentha aquatica x Mentha spicata): OMT4, Flavonoid 4'-O-methyltransferase 4 (Q6VMV8; physiological direction left-to-right; experimental; PMID:14697269)
- Solanum habrochaites (Wild tomato) (Lycopersicon hirsutum): MOMT2, Myricetin 7/4'-O-methyltransferase 2 (F2YTN5; physiological direction left-to-right; experimental; PMID:21343428)
- Solanum lycopersicum (Tomato) (Lycopersicon esculentum): MOMT2, Myricetin 7/4'-O-methyltransferase 2 (A0A3Q7GYG2; physiological direction left-to-right; by similarity)

Literature: PMID:12899699, PMID:14697269, PMID:21343428
